BRISC complex subunit Abraxas 2 (gene ABRAXAS2, UniProt Q15018, HMDBP13808); also called Abraxas brother protein 1, Protein FAM175B

Organism: Homo sapiens
Specific function: Component of the BRISC complex, a multiprotein complex that specifically cleaves 'Lys-63'-linked polyubiquitin, leaving the last ubiquitin chain attached to its substrates (PubMed:19214193, PubMed:20032457, PubMed:20656690, PubMed:24075985). May act as a central scaffold protein that assembles the various components of the BRISC complex and retains them in the cytoplasm (PubMed:20656690). Plays a role in regulating the onset of apoptosis via its role in modulating 'Lys-63'-linked ubiquitination of target proteins (By similarity). Required for normal mitotic spindle assembly and microtubule attachment to kinetochores via its role in deubiquitinating NUMA1 (PubMed:26195665). Plays a role in interferon signaling via its role in the deubiquitination of the interferon receptor IFNAR1; deubiquitination increases IFNAR1 activities by enhancing its stability and cell surface expression (PubMed:24075985, PubMed:26344097). Down-regulates the response to bacterial lipopolysaccharide (LPS) via its role in IFNAR1 deubiquitination (PubMed:24075985). Required for normal induction of p53/TP53 in response to DNA damage (PubMed:25283148). Independent of the BRISC complex, promotes interaction between USP7 and p53/TP53, and thereby promotes deubiquitination of p53/TP53, preventing its degradation and resulting in increased p53/TP53-mediated transcription regulation and p53/TP53-dependent apoptosis in response to DNA damage (PubMed:25283148).

Associated metabolites:
Lipopolysaccharide

Gene Ontology:
Biological process: mitotic cell cycle; response to ischemia; protein deubiquitination; attachment of spindle microtubules to kinetochore; chromosome segregation; mitotic spindle assembly; cell division; protein K63-linked deubiquitination
Cellular component: cytosol; BRISC complex; spindle pole; microtubule; nucleus; cytoplasm
Molecular function: polyubiquitin binding; microtubule binding

References:
PMID 14702039, PMID 15489334, PMID 18669648, PMID 19690332, PMID 17081983, PMID 15144186, PMID 8590280, PMID 20068231, PMID 23186163, PMID 21269460, PMID 21406692, PMID 21195082, PMID 22974638, PMID 24075985, PMID 26344097, PMID 19261749, PMID 20656690, PMID 25283148, PMID 26195665, PMID 19214193, PMID 21282113, PMID 17525340, PMID 20032457